JAZF1 (JAZF zinc finger 1)
Homo sapiens, CollecTRI2

Regulator class: DNA-binding transcription factor
Content: signed links from curated resources and from text mining of abstracts (ExTRI2); counts in brackets are statements of an increase or a decrease

Activated targets (13):
- BAX (BCL2 associated X, apoptosis regulator): ExTRI2; PMID 31819531
- BCOR (BCL6 corepressor): ExTRI2; PMID 32011345
- CCNA2 (cyclin A2): ExTRI2; PMID 30583099
- F7 (coagulation factor VII): ExTRI2; PMID 30642921
- HNF4A (hepatocyte nuclear factor 4 alpha): ExTRI2; PMID 36442127
- IGF1 (insulin like growth factor 1): ExTRI2 (2 up, 0 down); PMID 36442127
- LIPE (lipase E, hormone sensitive type): ExTRI2 (2 up, 0 down); PMID 20580384, 24583129
- MAPK8 (mitogen-activated protein kinase 8): ExTRI2; PMID 29416651
- NAMPT (nicotinamide phosphoribosyltransferase): ExTRI2 (4 up, 0 down); PMID 24930994
- PPARA (peroxisome proliferator activated receptor alpha): ExTRI2 (2 up, 0 down); PMID 24930994
- PPARD (peroxisome proliferator activated receptor delta): ExTRI2 (2 up, 0 down); PMID 24930994
- SNAI2 (snail family transcriptional repressor 2): ExTRI2; PMID 29416651
- TGFB1 (transforming growth factor beta 1): ExTRI2; PMID 36734198

Repressed targets (33):
- ACACA (acetyl-CoA carboxylase alpha): ExTRI2; PMID 24583129
- AMPD1 (adenosine monophosphate deaminase 1): ExTRI2 (0 up, 2 down); PMID 26101156
- ATM (ATM serine/threonine kinase): ExTRI2; PMID 29765984
- BCL2 (BCL2 apoptosis regulator): ExTRI2; PMID 31819531
- CCL2 (C-C motif chemokine ligand 2): ExTRI2 (1 up, 3 down); PMID 24854865, 27788707, 26739470, 37554201
- CD40 (CD40 molecule): ExTRI2; PMID 29765984
- CD86 (CD86 molecule): ExTRI2; PMID 29765984
- CDH1 (cadherin 1): ExTRI2 (0 up, 2 down); PMID 31357957, 29416651
- COL3A1 (collagen type III alpha 1 chain): ExTRI2; PMID 37554201
- CXCL8 (C-X-C motif chemokine ligand 8): ExTRI2 (0 up, 2 down); PMID 26739470, 37554201
- FAS (Fas cell surface death receptor): ExTRI2; PMID 24583129
- G0S2 (G0/G1 switch 2): ExTRI2 (0 up, 3 down); PMID 37244968
- G6PC1 (glucose-6-phosphatase catalytic subunit 1): ExTRI2; PMID 25614086
- HBG1 (hemoglobin subunit gamma 1): ExTRI2; PMID 35322124
- HMGCR (3-hydroxy-3-methylglutaryl-CoA reductase): ExTRI2; PMID 25499349, 37554201
- IFNG (interferon gamma): ExTRI2 (0 up, 2 down); PMID 29765984, 37554201
- IL10 (interleukin 10): ExTRI2 (1 up, 1 down); PMID 36734198, 37554201
- IL17A (interleukin 17A): ExTRI2; PMID 29765984
- IL1B (interleukin 1 beta): ExTRI2 (0 up, 2 down); PMID 36734198, 37554201
- IL4 (interleukin 4): ExTRI2 (1 up, 1 down); PMID 29765984, 37554201
- IL6 (interleukin 6): ExTRI2 (0 up, 2 down); PMID 36734198, 37554201
- ITGAX (integrin subunit alpha X): ExTRI2; PMID 32655126
- MAP3K7 (mitogen-activated protein kinase kinase kinase 7): ExTRI2 (0 up, 5 down); PMID 37554201, 15302918, 24930994, 31819531, 24583129
- MEF2C (myocyte enhancer factor 2C): ExTRI2, Pavlidis2021 (0 up, 3 down); PMID 26101156
- MRC1 (mannose receptor C-type 1): ExTRI2; PMID 32655126
- MYF6 (myogenic factor 6): ExTRI2 (0 up, 2 down); PMID 26101156
- NR2C2 (nuclear receptor subfamily 2 group C member 2): ExTRI2 (0 up, 3 down); PMID 36651297, 15302918, 18952825, 29416651
- PCK1 (phosphoenolpyruvate carboxykinase 1): ExTRI2; PMID 25614086
- PPARG (peroxisome proliferator activated receptor gamma): ExTRI2; PMID 34407873, 24930994
- PURB (purine rich element binding protein B): ExTRI2; PMID 37244968
- SREBF1 (sterol regulatory element binding transcription factor 1): ExTRI2 (0 up, 4 down); PMID 20580384, 30154417, 37554201
- TNF (tumor necrosis factor): ExTRI2 (1 up, 4 down); PMID 24854865, 27788707, 36734198, 26739470, 37554201
- VIM (vimentin): ExTRI2 (1 up, 1 down); PMID 31357957, 29416651

Targets with no sign in the literature, given a negative sign by the database's default rules (1):
- SUZ12 (SUZ12 polycomb repressive complex 2 subunit): ExTRI2; PMID 35328741, 18772439
